# muramoyltetrapeptide carboxypeptidase
EC 3.4.17.13
Class: Hydrolases > Acting on peptide bonds (peptidases) > Metallocarboxypeptidases
Also called: carboxypeptidase IIW; carboxypeptidase II; lysyl-D-alanine carboxypeptidase; L-lysyl-D-alanine carboxypeptidase; LD-carboxypeptidase

Reaction:
- Hydrolysis of the bond: N-acetyl-D-glucosaminyl-N-acetylmuramoyl-L-Ala-D-glutamyl-meso-2,6-diaminoheptadioyl!D-alanine

Comment:
- Variants are known from various microorganisms. Involved in peptidoglycan synthesis, catalysing both decarboxylation and transpeptidation. Stimulated by divalent cations such as Mg2+ and Ca2+, but not by Zn2+. Inhibited by thiol-blocking reagents, but unaffected by penicillin

Orthologs:
- murein DD-endopeptidase / murein LD-carboxypeptidase (mepS, spr, K13694): E. coli mepS
- muramoyltetrapeptide carboxypeptidase (ldcA, K01297): E. coli ldcA

History:
- EC 3.4.17.13 created 1992

References:
- DasGupta H and Fan DP. Purification and characterization of a carboxypeptidase-transpeptidase of Bacillus megaterium acting on the tetrapeptide moiety of the peptidoglycan. J Biol Chem 254:5672-83 (1979) PMID:109439
- Rousset A et al. Penicillin-binding proteins and carboxypeptidase/transpeptidase activities in Proteus vulgaris P18 and its penicillin-induced stable L-forms. J Bacteriol 152:1042-8 (1982) PMID:6754695
- Metz R et al. LD-carboxypeptidase activity in Escherichia coli. II. Isolation, purification and characterization of the enzyme from E. coli K 12. Arch Microbiol 144:181-6 (1986) PMID:3521530
